Regulon: Sauraur_010100004527 regulon
Organism: Staphylococcus aureus subsp. aureus USA300_TCH1516
Source: Abasy Atlas

Targets (12):
- USA300HOU_0933, endopeptidase ClpB
- Sauraur_010100014013, chaperone GroEL
- Sauraur_010100009025, chaperone DnaK
- groL (USA300HOU_2024), chaperonin GroEL
- Sauraur_010100014018, chaperone GroES
- clpP (USA300HOU_0797), endopeptidase ClpP
- USA300HOU_0515, CtsR family transcriptional regulator
- Sauraur_010100005836, S14 family endopeptidase ClpB
- Sauraur_010100001998, S14 family endopeptidase ClpP
- groS (USA300HOU_2025), co-chaperonin GroES
- dnaK (USA300HOU_1581), chaperone DnaK
- Sauraur_010100004527, CtsR family transcriptional regulator
